# neuron navigator 1
KEGG ortholog K16776
Symbol: NAV1

Functional classification:
KEGG Orthology (KO) > Brite Hierarchies > Protein families: genetic information processing > Chromosome and associated proteins
Chromosome and associated proteins > Eukaryotic type > Centrosome formation proteins > Other centriole associated proteins

Genes in model organisms:
Homo sapiens (human): NAV1
Mus musculus (house mouse): Nav1
Rattus norvegicus (rat): Nav1
Danio rerio (zebrafish): nav1b, nav1a

References:
Maes T et al. Neuron navigator: a human gene family with homology to unc-53, a cell guidance gene from Caenorhabditis elegans. Genomics 80:21-30 (2002) PMID:12079279
Martinez-Lopez MJ et al. Mouse neuron navigator 1, a novel microtubule-associated protein involved in neuronal migration. Mol Cell Neurosci 28:599-612 (2005) PMID:15797708
